# Mivacurium Drug Metabolism Action Pathway (PW145312)

Organism: Homo sapiens
Category: Drug Action

## Compounds and other labels in the diagram
Mivacurium